A biochemical reaction

Equation
(9Z,12Z,15Z)-Octadecatrienoic acid + Oxygen <=> (8E,10S,12Z,15Z)-10-Hydroperoxyoctadeca-8,12,15-trienoate

Compounds
  Oxygen (C00007, O2)
  (9Z,12Z,15Z)-Octadecatrienoic acid (C06427, C18H30O2)
  (8E,10S,12Z,15Z)-10-Hydroperoxyoctadeca-8,12,15-trienoate (C20704, C18H30O4)

Substrate-product pairs
  (9Z,12Z,15Z)-Octadecatrienoic acid / (8E,10S,12Z,15Z)-10-Hydroperoxyoctadeca-8,12,15-trienoate (RC02662)

Name of this reaction: alpha-linolenate:oxygen (10S)-oxidoreductase
KEGG reaction R10578

Enzymes
  oleate 10S-lipoxygenase (EC 1.13.11.77)

Cross-references
  RHEA: 37926
